Reaction: Glucose + 3-Phospho-D-glyceroyl phosphate <-> Glucose 6-phosphate + 3-Phospho-D-glycerate (SABIO-RK)
MetaNetX Reaction: MNXR131127

Rattus norvegicus: glucose-6-phosphatase (EC 3.1.3.9). Source: Synthesis of glucose-6-phosphate by a I,3-diphosphoglycerate-glucose phosphotransferase activity of liver microsomes (PMID 4358819).
  3-Phospho-D-glyceroyl phosphate + Glucose => 3-Phospho-D-glycerate + Glucose 6-phosphate; tissue liver; rate law Michaelis-Menten; pH 5.2, 30 °C; Km(3-Phospho-D-glyceroyl phosphate) 0.0014 M, concentration(Glucose) 0.4 M, concentration(3-Phospho-D-glyceroyl phosphate) 0.0005 to 0.005 M
  3-Phospho-D-glyceroyl phosphate + Glucose => 3-Phospho-D-glycerate + Glucose 6-phosphate; tissue liver; pH 5.2, 30 °C; concentration(3-Phospho-D-glyceroyl phosphate) 0.005 M, concentration(Glucose) 0 to 0.4 M, Km(Glucose) 0.08 M